4-nitrobenzoyl-CoA (cpd38314) in ModelSEED biochemistry

formula C28H35N8O19P3S, charge -4; SMILES CC(C)(COP(=O)([O-])OP(=O)([O-])OC[C@H]1O[C@@H](n2cnc3c(N)ncnc32)[C@H](O)[C@@H]1OP(=O)([O-])[O-])[C@@H](O)C(=O)NCCC(=O)NCCSC(=O)c1ccc([N+](=O)[O-])cc1; InChIKey MQPUEXKBWYQBOT-TYHXJLICSA-J

MetaCyc CPD-21840; ChEBI 142871

Formed in:
- ATP + CoA + 4-Nitrobenzoic acid <=> PPi + AMP + 4-nitrobenzoyl-CoA (rxn58001)
Consumed in:
- 4 NADPH + 9 H+ + Malonyl-CoA + 4 D-methylmalonyl-CoA + 4-nitrobenzoyl-CoA => 3 H2O + 4 NADP + 6 CoA + 5 CO2 + demethylluteothin (rxn54575)
- 6 NADPH + 13 H+ + Malonyl-CoA + 6 D-methylmalonyl-CoA + 4-nitrobenzoyl-CoA => 5 H2O + 6 NADP + 8 CoA + 7 CO2 + demethyldeoxyspectinabilin (rxn54578)
- 4 NADPH + 9 H+ + Malonyl-CoA + 4-nitrobenzoyl-CoA => 3 H2O + 4 NADP + 6 CoA + 5 CO2 + demethylluteothin (rxn58786)
- 6 NADPH + 13 H+ + Malonyl-CoA + 6 D-methylmalonyl-CoA + 4-nitrobenzoyl-CoA + a holo-[spectinabilin polyketide synthase] <=> 5 H2O + 6 NADP + 8 CoA + 7 CO2 + (2Z,4Z,8E,10E,12E,14E)-3,5-dihydroxy-2,4,8,10,12,14-hexamethyl-15-(4-nitrophenyl)pentadeca-2,4,8,10,12,14-hexaenoyl-[spectinabilin polyketide synthase] (rxn60082)
- 4 NADPH + 9 H+ + Malonyl-CoA + 4-nitrobenzoyl-CoA + a holo-[aureothin polyketide synthase] <=> 3 H2O + 4 NADP + 6 CoA + 5 CO2 + (8E,10E)-2,4,8,10-tetramethyl-11-(4-nitrophenyl)-3,5-dioxoundeca-8,10-dienoyl-[aureothin polyketide synthase] (rxn60560)